Automatic matches of the figure's words to Homo sapiens gene names (unchecked): LPA, PC, DGAT1

Caption: Key bottlenecks for engineering unusual fatty acids (UFAs) in Arabidopsis and other oilseed plants. For full names of genes and substrates, refer to the legend of Fig. 2. Thick red arrows indicate major bottlenecks and enzymes that are targeted for engineering. General cellular locations are indicated but luminal vs cytosolic facing reactions are not specified. Bottleneck 1: inefficient utilization of UFAs from the Acyl‐CoA pool triggers β‐oxidation of UFAs. Bottleneck 2: inefficient removal of modified fatty acids from phosphatidylcholine (PC) by acyl editing enzymes. Bottleneck 3: LPAT selects common FA substrates over UFA substrates. Bottleneck 4: inefficient production of UFA‐PC from UFA‐DAG. Bottleneck 5: futile cycle of de novo UFA‐DAG synthesis and degradation leading to feedback inhibition of FA synthesis by an unknown mechanism (red dashed arrows). Bottleneck 6: inefficient production of PC‐derived UFA‐DAG from UFA‐PC. Bottleneck 7: host DGAT1/2 selects against UFA substrates and UFA‐CoA. Bottleneck 8: host PDAT1/2 selects against UFA substrates. Bottleneck 9: degradation of UFA‐TAG by lipases and channeling of released UFAs for β‐oxidation in peroxisomes. Gray dashed lines are Kennedy pathway acyltransferase reactions. See Supporting Information Table S1 for engineering strategies used to overcome these bottlenecks. Substrate abbreviation: DAG, diacylglycerol; G3P, glycerol‐3‐phosphate; LPA, lyso‐phosphatidic acid; LPC, lysophosphatidylcholine; mFA, PC‐modified FA; PA, phosphatidic acid; PC, phosphatidylcholine; TAG, Triacylglycerol. Enzyme abbreviations: DGAT, acyl‐CoA:DAG acyltransferase; CPT, CDP‐choline:DAG cholinephosphotransferase; GPAT, acyl‐CoA:G3P acyltransferase; LPAT, acyl‐CoA:LPA acyltransferase; LPCAT, acyl‐CoA:LPC acyltransferase; PAP, PA phosphatase; PDAT, phospholipid:DAG acyltransferase; PDCT, PC:DAG cholinephosphotransferase; PLA2, phospholipase A2; PLC, phospholipase C; PLD/PAP, phospholipase D/PAP. Created in BioRender. Bates, P. (2025) https://BioRender.com/5cb08ml
Paper: Understanding the dynamic nature of plant lipid anabolic and catabolic metabolism is key to sustainable oilseed engineering. Prasad Parchuri, et al. New Phytol. 2025 Dec 24;249(5). PMC12873504, F3
Pathway figure: Key bottlenecks for engineering unusual fatty acids (UFAs) in Arabidopsis and other oilseed plants
